Reaction: Glycyl-Tyrosyl-Lysine (MNXM744727) [side 1] = Glycyl-Tyrosyl-Lysine (MNXM744727) [side 2]
Mass and charge balanced. Transport between compartments.
Compounds:
- Glycyl-Tyrosyl-Lysine (MNXM744727; biggM:glytyrlys), C17H27N4O5, charge 1, SMILES NCC(=O)N[C@@H](CC1=CC=C(O)C=C1)C(=O)N[C@H](CCCC[NH3+])C(=O)O

The same reaction in each source database:
- BiGG: Glycyl-Tyrosyl-Lysine [model boundary] = Glycyl-Tyrosyl-Lysine [extracellular]

Names: Exchange of GlytyrLys

Source identifiers: BiGG EX_glytyrlys_e
MetaNetX MNXR156801
